Hydroxyproline
Homo sapiens, Comparative Toxicogenomics Database, MeSH D006909

Effects on cell and tissue processes:
- [[Melatonin co-treated with ortho-topolin riboside] affects amino acid metabolic process] which affects the abundance of Hydroxyproline, in Lung, Cell Line, Tumor (PMID 38325522)
- [ortho-topolin riboside affects amino acid metabolic process] which results in increased abundance of Hydroxyproline, in A549 Cells (PMID 38325522)
- [ortho-topolin riboside affects amino acid metabolic process] which results in increased abundance of Hydroxyproline, in Lung, Cell Line, Tumor (PMID 38325522)
